Interleukin-5 receptor-ligand complex
Organism: Homo sapiens
Complex Portal accession: CPX-506
Also called: IL5-IL5RA-IL5RB complex; IL-5 receptor complex; IL5-IL5RA-CSF2RB complex; IL5-IL5RA-GM-CSF complex; IL5-IL5RA-IL3RB complex

Transmembrane complex formed on the binding of a dimeric, extracellular interleukin (IL-5) to its receptor, IL-5R, a Class I hematopoietin receptor. Ligand binding results in the assembly of the complete complex, inducing the transphosphorylation of JAK1/2 molecules as well as phosphorylation of the cytoplasmic tails of the receptors. STAT1/5 monomers bind to the phosphorylated site of the receptor and are phosphorylated by JAK1/2. Phosphorylated STAT1/5 dissociate from the receptors, dimerize, and translocate into the nucleus where they induce the transcription of target genes. IL-5 is a powerful pro-inflammatory cytokine produced by T-helper type 2 cells, mast cells, eosinophils, and natural killer T-cells. Essential for the maturation of eosinophils in the bone marrow and their release into the blood. Also acts on activated and resting B-cells to induce immunoglobulin production, growth, and differentiation. Overactive IL-5 is implicated in the pathogenesis of allergic inflammatory diseases, such as asthma, and various hypereosinophilic diseases.

Properties: IL5 engages a single heterodimeric IL5RA-CSF2RB receptor. CSF2RB then dimerizes to activate downstream signalling. The complex may then further oligomerize, forming a dodecamer composed of two hexamer complexes in a head-to-head arrangement. The minimal hexameric stoichiometry of the complex is signal-competent, where CSF2RB associates most strongly with JAK1 but also binds to JAK2 and TYK2, whilst IL5RA preferentially associates with JAK2 but with some promiscuity for JAK1.

Gene Ontology: protein tyrosine kinase activity (GO:0004713); interleukin-5 receptor activity (GO:0004914); interleukin-5 receptor complex (GO:0005895); ATP binding (GO:0005524); plasma membrane (GO:0005886); interleukin-5-mediated signaling pathway (GO:0038043); JAK-STAT cascade (GO:0007259)

Components:
- JAK2 (Tyrosine-protein kinase JAK2, UniProt O60674)
- IL5 (Interleukin-5, UniProt P05113), 2 copies
- JAK1 (Tyrosine-protein kinase JAK1, UniProt P23458)
- TYK2 (Non-receptor tyrosine-protein kinase TYK2, UniProt P29597)
- CSF2RB (Cytokine receptor common subunit beta, UniProt P32927), 2 copies
- IL5RA (Interleukin-5 receptor subunit alpha, UniProt Q01344), 2 copies

Disease: Congenital/Hereditary pulmonary alveolar proteinosis [MONDO:0012580]:Congenital pulmonary alveolar proteinosis is a very rare primary interstitial lung disease due to pulmonary surfactant accumulation within alveolar macrophages and alveoli, characterized by a variable clinical manifestation ranging from an asymptomatic clinical presentation and spontaneous remission, to symptoms such as dyspnea and cough, or severe respiratory failure.
EC: 2.7.10.2
Rhea reactions: RHEA:10596
Reactome: R-HSA-914169, R-HSA-913363, R-HSA-913357, R-HSA-914168, R-HSA-913359, R-HSA-914023, R-HSA-914069, R-HSA-913423, R-HSA-913457
PDB structures: 3QT2, 3VA2
Evidence: biological system reconstruction evidence based on inference from background scientific knowledge used in manual assertion (ECO:0005547)
References: PMID 38614096, PMID 21986312, PMID 22153509, PMID 9516124, PMID 22528658, PMID 1495999, PMID 7888666